Cenpu (MGI:MGI:1919126)
GO-CAM causal activity model. Organism: Mus musculus.

Annotated activities:
- Cenpu acts causally upstream of or within chordate embryonic development (occurs in epiblast) [PMID 23724000]
- Cenpu has protein binding; input Mlf1 [PMID 15116101]
Other statements:
- Cenpu (located in cytoplasm) [PMID 15116101]
- Cenpu (located in nucleus) [PMID 15116101]